GPR45 acts as a regulator of food intake in the paraventricular nucleus of the hypothalamus by mediating transport of GNAS/G(s) into primary cilia (Human)
Organism: Homo sapiens
Type: Gene Ontology causal activity model

Steps, upstream to downstream:
1. protein-macromolecule adaptor activity, enabled by TULP3 [PMID 20889716]
   input: intraciliary transport particle A [PMID 20889716]; GPR45 [GO_REF:0000024]
   occurs in: plasma membrane (part of paraventricular nucleus of hypothalamus) [PMID 28154160]
   part of: protein localization to non-motile cilium (part of intraciliary anterograde transport) [PMID 20889716]
   directly positively regulates (+) step 2 (intraciliary transport particle A protein carrier activity) [PMID 20889716]
2. protein carrier activity, enabled by intraciliary transport particle A (made of IFT122, IFT140, WDR19, WDR35) [PMID 36775821]
   input: GPR45 [PMID 40472089]
   part of: protein localization to non-motile cilium (part of intraciliary anterograde transport) [PMID 40472089]
   is constitutively upstream of step 3 (GPR45 protein carrier activity) [PMID 36775821]
3. protein carrier activity, enabled by GPR45 [GO_REF:0000024]
   input: GNAS [GO_REF:0000024]
   occurs in: plasma membrane (part of paraventricular nucleus of hypothalamus) [GO_REF:0000024]
   part of: protein localization to non-motile cilium (part of intraciliary anterograde transport) [GO_REF:0000024]
   provides input for step 4 (MC4R corticotropin receptor activity) [GO_REF:0000024]
4. corticotropin receptor activity, enabled by MC4R [PMID 33858992]
   input: GNAS [PMID 33858992]
   occurs in: non-motile cilium membrane (part of paraventricular nucleus of hypothalamus) [PMID 29311635]
   part of: adenylate cyclase-activating G protein-coupled receptor signaling pathway (part of negative regulation of appetite) [PMID 33858992]
   directly positively regulates (+) step 5 (GNAS G protein activity) [PMID 8463333]
5. G protein activity, enabled by GNAS [PMID 17110384]
   occurs in: cytoplasmic side of plasma membrane (part of paraventricular nucleus of hypothalamus) [PMID 12135370]
   part of: adenylate cyclase-activating G protein-coupled receptor signaling pathway [PMID 17110384]
   directly positively regulates (+) step 6 (ADCY3 adenylate cyclase activity) [PMID 17110384]
6. adenylate cyclase activity, enabled by ADCY3 [GO_REF:0000024]
   occurs in: non-motile cilium membrane (part of paraventricular nucleus of hypothalamus) [PMID 29311635]
   output: 3',5'-cyclic AMP [PMID 17916776, PMID 23842570]
   part of: adenylate cyclase-activating G protein-coupled receptor signaling pathway [GO_REF:0000024]

Gene products: ADCY3, GNAS, GPR45, IFT122, IFT140, MC4R, TULP3, WDR19, WDR35